PDP1
Organism: Homo sapiens

Complexes listed under this subunit:
Mitochondrial pyruvate dehydrogenase serine/threonine phosphatase complex: PDPR, PDP1 [ComplexPortal; PMID 6293549, 14755292, 31392110]